Ppargc1a: innate immunity interactions
Curated in InnateDB. Organism: Mus musculus.

- Complex of 3 interactors (physical association). anti tag coimmunoprecipitation, brown preadipocyte, PMID 17618855
- Creb1 interacts with Ppargc1a (physical association; Ppargc1a dna). chromatin immunoprecipitation assay, preadipocyte cell line, PMID 17584738; chromatin immunoprecipitation assay, preadipocyte cell line, PMID 19491401
- Med1 interacts with Ppargc1a (physical association). chromatin immunoprecipitation assay, brown adipose tissue, PMID 25644604
- Ppargc1a interacts with Atf2 (physical association; Ppargc1a dna). chromatin immunoprecipitation assay, preadipocyte cell line, PMID 19491401
- Ppargc1a interacts with Cebpb (physical association; Ppargc1a dna). chromatin immunoprecipitation assay, preadipocyte cell line, PMID 17584738; chromatin immunoprecipitation assay, preadipocyte cell line, PMID 19491401
- Ppargc1a interacts with Ddit3 (physical association; Ppargc1a dna). chromatin immunoprecipitation assay, preadipocyte cell line, PMID 19491401
- Ppargc1a interacts with Ppara (physical association). anti tag coimmunoprecipitation, fibroblast, kidney cell line, PMID 20392859
- Rela interacts with Ppargc1a (physical association). anti bait coimmunoprecipitation, myofibroblast cell, heart ventricle, PMID 20211864